MNXR120956: multiple inositol-polyphosphate phosphatase

Reaction: 1D-myo-inositol 2,5-bisphosphate + H2O = 1D-myo-inositol 2-phosphate + phosphate
Mass and charge balanced.
EC numbers: 3.1.3.62 (multiple inositol-polyphosphate phosphatase)

The same reaction in each source database:
- MetaCyc RXN-17493: D-myo-inositol (2,5) bisphosphate + H2O => 1D-myo-inositol 2-monophosphate + phosphate
- Rhea 68324: 1D-myo-inositol 2,5-bisphosphate + H2O = 1D-myo-inositol 2-phosphate + phosphate
- ModelSEED rxn44855: H2O + 1D-myo-inositol (2,5) bisphosphate = Phosphate + 1D-myo-inositol (2) monophosphate
